Reaction catalysed:
- glyoxylate + O2 + H2O = oxalate + H2O2 + H(+)
Rhea reactions: glyoxylate + O2 + H2O = oxalate + H2O2 + H(+) (RHEA:14837)
Cofactors recorded on its proteins: FMN (4)
Pathways recorded on its proteins:
- Amino-acid biosynthesis; glycine biosynthesis (3)

Swiss-Prot proteins (4 in 4 organisms):
- Homo sapiens (Human): HAO1 (Q9UJM8)
- Mus musculus (Mouse): Hao1 (Q9WU19)
- Nostoc sp. (strain PCC 7120 / SAG 25.82 / UTEX 2576): lox (Q8Z0C8)
- Rattus norvegicus (Rat): Hao1 (B0BNF9)

This is EC 1.2.3.5, glyoxylate oxidase.
Class: Oxidoreductases (EC 1.-.-.-) > Acting on the aldehyde or oxo group of donors (EC 1.2.-.-) > With oxygen as acceptor (EC 1.2.3.-)
